Left side:
- kaempferol [kaempferol oxoanion]: CHEBI:58573; formula C15H9O6, charge -1; SMILES O=c1c([O-])c(-c2ccc(O)cc2)oc2cc(O)cc(O)c12
- ATP [ATP(4−)]: CHEBI:30616; formula C10H12N5O13P3, charge -4; SMILES Nc1ncnc2c1ncn2[C@@H]1O[C@H](COP(=O)([O-])OP(=O)([O-])OP(=O)([O-])[O-])[C@@H](O)[C@H]1O
- H2O [water]: CHEBI:15377; formula H2O, charge 0; SMILES O
Right side:
- kaempferol 7-O-phosphate [kaempferol 7-O-phosphate(3−)]: CHEBI:747512; formula C15H8O9P, charge -3
- AMP [adenosine 5'-monophosphate(2−)]: CHEBI:456215; formula C10H12N5O7P, charge -2; SMILES Nc1ncnc2c1ncn2[C@@H]1O[C@H](COP(=O)([O-])[O-])[C@@H](O)[C@H]1O
- phosphate [hydrogenphosphate]: CHEBI:43474; formula HO4P, charge -2; SMILES O=P([O-])([O-])O
- 2 x H(+) [hydron]: CHEBI:15378; formula H, charge 1; SMILES [H+]
Status: approved, chemically balanced.

Literature: PMID:36084586

These participants make up RHEA:87927: kaempferol + ATP + H2O = kaempferol 7-O-phosphate + AMP + phosphate + 2 H(+)
Cross-references: MetaCyc RXN-25717
Comment: Published in: Hsu, C., Tsai, H.Y., Chen, S.D., Chang, C.F. and Su, N.W. Molecular insights into a promiscuous dikinase catalyzing monophosphorylation of structurally diverse natural polyphenols. ACS Catalysis 15 (2025) 13179–13191. DOI:10.1021/acscatal.5c03147
